SynGO synapse annotation of Bace1
GO-CAM causal activity model. Organism: Mus musculus.
Rationale: Fig 1. The BACE1 knock-outs display a reduction in presynaptic function at the mossy fiber synapses. Literal: "We first measured presynaptic function by comparing PPF ratio at various ISIs. We found a significant interaction between the genotype and ISIs, ... particularly BACE1 KOs, displayed larger PPF ratios at shorter ISIs ... (Fig. 1A). The increase in PPF ratio suggests a reduction in presynaptic release. Synaptic transmission at mossy fiber to CA3 synapses display sensitivity to group II metabotropic glutamate receptor (mGluR) agonists (Nicoll and Schmitz, 2005). Bath application of 1 _M DCG-IV at the end of the recording produced a comparable reduction in basal synaptic transmission in both knockouts and wild types ... (Fig. 1B). Fig 2. BACE1 knock-outs show absence of activity-dependent potentiation at mossy fiber synapses. Literal: "BACE1 knock-outs showed a larger initial potentiation, suggesting an enhanced facilitation during HFS; however, the responses relaxed back to baseline by 1 h ... (Fig. 2A). Consistent with a presynaptic locus of expression, LTP in wild types was accompanied by a decrease in PPF ratio measured at 50 ms ISI ..., but knock-outs displayed a trend of a decrease in PPF ratio that returned to basal levels at 1 h ... To test LTD, we used a paired-pulse 1 Hz protocol [PP-1 Hz (15 min)], because a standard 1Hz (15 min) protocol (Kobayashi et al., 1996) failed to produce LTD in the wild types at the ages used for our study (data not shown). LTD induced by the PP-1 Hz was slightly, but significantly, larger in BACE1 knock-outs ... (Fig. 2B). This form of LTD did not significantly change PPF ratio either in wild types or knock-outs.... Unlike in wild types, HFS failed to reverse LTD in the knock-outs ... (Fig. 2B).". Experimental description: BACE1 KO mice were used. Literal M&M "Animals. All mice used (BACE1 +/+ and -/-) were derived from heterozygous breeders (+/-) as described previously (Laird et al., 2005)."

Annotated activities:
1. activity of Bace1 [electrophysiology assay, knockout: PMID 18753368]
   part of: presynaptic modulation of chemical synaptic transmission (occurs in hippocampal mossy fiber to CA3 synapse) [PMID 18753368]

Gene products: Bace1